EC 4.1.2.18: 2-dehydro-3-deoxy-L-pentonate aldolase (BRENDA)
Reaction: 2-Dehydro-3-deoxy-L-pentonate = pyruvate + glycolaldehyde
Class: Lyases > Carbon-carbon lyases > Aldehyde-lyases
Synonyms: 2-keto-3-deoxy-D-xylonate aldolase, 2-keto-3-deoxy-L-arabonate aldolase, 2-keto-3-deoxy-L-pentonate aldolase, 3-Deoxy-D-penulosonic acid aldolase, aldolase, 2-keto-3-deoxy-L-arabonate, aldolase, 2-keto-3-deoxy-L-pentonate
BRENDA pathways: degradation of pentoses
KEGG pathways: Ascorbate and aldarate metabolism; Pentose and glucuronate interconversions
MetaCyc pathways: D-xylose degradation IV; D-xylose degradation to ethylene glycol (engineered); L-arabinose degradation IV

Protein:
- Pseudomonas sp., Pseudomonas sp. MSU-1, Bradyrhizobium japonicum, Bradyrhizobium japonicum 61A76, no activity in Rhizobium leguminosarum, no activity in Rhizobium leguminosarum DL-14, no activity in Rhizobium phaseoli, no activity in Rhizobium phaseoli K26, no activity in Rhizobium trifolii, no activity in Rhizobium trifolii TIL, Rhizobium sp., Rhizobium sp. 32H1, Sinorhizobium meliloti, Sinorhizobium meliloti L5-30, Rhizobium sp. BTAi 1 [Dahms 1969, Dahms 1972, Pedrosa 1974, Anderson 1975, Duncan 1979, Dahms 1982, Stowers 1983]

Natural substrates and products:
- enzyme activity increases 3fold by growth on D-fucose or L-arabinose; Pseudomonas sp., Pseudomonas sp. MSU-1 [Dahms 1972]
- enzyme functions in the metabolism of L-arabinose and D-fucose; Pseudomonas sp., Pseudomonas sp. MSU-1 [Anderson 1975]
- induced by growth on arabinose; Rhizobium sp., Rhizobium sp. BTAi 1 [Stowers 1983]

Substrates and products:
- 2-Keto-3-deoxy-D-fuconate -> Pyruvate + D-lactaldehyde; Pseudomonas sp., Pseudomonas sp. MSU-1 [Dahms 1972, Anderson 1975]
- 2-Keto-3-deoxy-D-xylonate -> Pyruvate + glycolaldehyde (r, stereospecific reaction, the product does not serve as a substrate for the formation of 2-keto-3-deoxy-L-arabonate); Pseudomonas sp. [Dahms 1982]
- 2-Keto-3-deoxy-L-arabonate -> Pyruvate + glycolaldehyde; Pseudomonas sp., Pseudomonas sp. MSU-1, Bradyrhizobium japonicum, Sinorhizobium meliloti, Rhizobium sp., Rhizobium sp. 32H1, Bradyrhizobium japonicum 61A76, Sinorhizobium meliloti L5-30, Rhizobium sp. BTAi 1 [Dahms 1969, Dahms 1972, Pedrosa 1974, Anderson 1975, Duncan 1979, Stowers 1983]

Metals and ions:
- Co2+ (76% of the activation with Mn2+); Pseudomonas sp. [Dahms 1982]
- Co2+ (95% of the activation with Mn2+); Pseudomonas sp. [Dahms 1972, Anderson 1975]
- Co2+ (divalent cation required); Pseudomonas sp. [Dahms 1972, Anderson 1975, Dahms 1982]
- Mg2+ (33% of the activation with Mn2+); Pseudomonas sp. [Dahms 1982]
- Mg2+ (54% of the activity with Mn2+); Pseudomonas sp. [Dahms 1972, Anderson 1975]
- Mg2+ (divalent cation required); Pseudomonas sp. [Dahms 1972, Anderson 1975, Dahms 1982]
- Mn2+ (divalent cation required); Pseudomonas sp. [Dahms 1972, Anderson 1975, Dahms 1982]
- Mn2+ (most effective); Pseudomonas sp. [Dahms 1972, Anderson 1975, Dahms 1982]
- Ni2+ (45% of the activity with Mn2+); Pseudomonas sp. [Dahms 1972, Anderson 1975]
- Ni2+ (divalent cation required); Pseudomonas sp. [Dahms 1972, Anderson 1975, Dahms 1982]
- Ni2+ (no activation); Pseudomonas sp. [Dahms 1982]
- Zn2+ (divalent cation required, 15% of the activation with Mn2+); Pseudomonas sp. [Dahms 1982]

KM:
- 0.97 mM for 2-keto-3-deoxy-D-xylonate; Pseudomonas sp. [Dahms 1982]
- 1.8 mM for 2-Keto-3-deoxy-L-arabonate; Pseudomonas sp. [Dahms 1972, Anderson 1975]
- 2.9 mM for 2-Keto-3-deoxy-D-fuconate; Pseudomonas sp. [Dahms 1972, Anderson 1975]

Specific activity:
- 1.16 µmol/min/mg; Pseudomonas sp. [Dahms 1982]
- 1.63 µmol/min/mg; Pseudomonas sp. [Dahms 1972, Anderson 1975]

pH optimum:
- 7.4-8.2; Pseudomonas sp. [Dahms 1982]
- 7.8-8.3; Pseudomonas sp. [Anderson 1975]

Thermal stability:
- 53 °C (half-life: 30 min); Pseudomonas sp. [Dahms 1982]
- 55 °C (half-life: 15 min); Pseudomonas sp. [Dahms 1972]
- 55 °C (half-life: 2 min); Pseudomonas sp. [Dahms 1982]

Stability:
- 2-thioethanol stabilizes during purification; Pseudomonas sp. [Anderson 1975]
- thiols stabilize during purification; Pseudomonas sp. [Dahms 1972]

Storage:
- -20°C, 0.1 M bicine, 0.14 mM 2-thioethanol, 3 weeks, 70% loss of activity; Pseudomonas sp. [Dahms 1972, Anderson 1975]
- -20°C, 2 weeks, 50% loss of activity; Pseudomonas sp. [Dahms 1982]

Organism:
- no activity in Azospirillum brasiliense [Novick 1982]

References:
[Dahms 1969] Dahms, A.S.; Anderson, R.L. 2-keto-3-deoxy-L-Arabonate aldolase and its role in a new pathway of L-arabinose degradation (1969), Biochem. Biophys. Res. Commun., 36, 809-814.
[Dahms 1972] Dahms, A.S.; Anderson, R.L. D-Fucose metabolism in a pseudomonad. IV. Cleavage of 2-keto-3-deoxy-D-fuconate to pyruvate and D-lactaldehyde by 2-keto-3-deoxy-L-arabonate aldolase (1972), J. Biol. Chem., 247, 2238-2241.
[Pedrosa 1974] Pedrosa, F.O.; Zancan, G.T. L-Arabinose metabolism in Rhizobium japonicum (1974), J. Bacteriol., 119, 336-338.
[Anderson 1975] Anderson, R.L.; Dahms, A.S. 2-keto-3-deoxy-L-Arabonate aldolase (1975), Methods Enzymol., 42C, 269-272.
[Duncan 1979] Duncan, M.J. L-Arabinose metabolism in rhizobia (1979), J. Gen. Microbiol., 113, 177-179.
[Novick 1982] Novick, N.J.; Tyler, M.E. L-Arabinose metabolism in Azospirillum brasiliense (1982), J. Bacteriol., 149, 364-367.
[Dahms 1982] Dahms, A.S.; Donald, A. 2-keto-3-deoxy-D-Xylonate aldolase (3-deoxy-D-pentulosonic acid aldolase) (1982), Methods Enzymol., 90, 269-272.
[Stowers 1983] Stowers, M.D.; Eaglesham, A.R.J. A stem-nodulating Rhizobium with physiological characteristics of both fast and slow growers (1983), J. Gen. Microbiol., 129, 3651-3655.